Text mining of the figure suggests these Homo sapiens genes: CXCL1, MSC, SHH, STAT3, CTNNB1, LGR5, CD44
Text mining of the figure suggests these Mus musculus genes: Cxcl1, Msc, Caf, Shh, Stat3, Ctnnb1, Myc, Lgr5, Cd44

Caption: Stemness-related signaling pathways stimulated by the immune system. Neu, neutrophil; MSC, mesenchymal stem cell; CSC, cancer stem cell; EMT, epithelial mesenchymal transition; Treg, T regulatory lymphocyte; Shh, Sonic hedgehog. The Notch pathway regulates the balance between Th17 and Treg. The immune microenvironment regulates tumoral process such as EMT and expression of stemness markers, as well as immune evasion
Paper: The cross talk between gastric cancer stem cells and the immune microenvironment: a tumor-promoting factor. Jared Becerril-Rico, et al. Stem Cell Res Ther. 2021;12:498. PMC8428093, F3
Pathway figure: Cross talk between gastric cancer stem cells and the immune microenvironment: a tumor-promoting factor
